Larocque2014 - Clostridium metabolic network reconstruction (BioModels MODEL1407050000): Riboflavin metabolism
Organism: Clostridioides difficile 630
11 reactions.

- NAD+ + FMNH2 <=> NADH + H+ + FMN in the cytosol. FMNH2:NAD+ oxidoreductase (EC 1.5.1.41), no gene assigned.
- NADP+ + FMNH2 <=> H+ + NADPH + FMN in the cytosol. FMNH2:NADP+ oxidoreductase (EC 1.5.1.38), no gene assigned.
- ATP + FMN => diphosphate + FAD in the cytosol. FMN adenylyltransferase (EC 2.7.7.2), no gene assigned.
- D-ribulose-5-phosphate => formate + 1-deoxy-L-glycero-tetrulose 4-phosphate in the cytosol. D-ribulose 5-phosphate formate-lyase (EC 4.1.99.12), no gene assigned.
- 5-amino-6-(D-ribitylamino)uracil + 1-deoxy-L-glycero-tetrulose 4-phosphate => 2 H2O + phosphate + 6,7-dimethyl-8-(1-D-ribityl)lumazine in the cytosol. 5-amino-6-(D-ribitylamino)uracil butanedionetransferase (EC 2.5.1.78), no gene assigned.
- 2 6,7-dimethyl-8-(1-D-ribityl)lumazine => riboflavin + 5-amino-6-(D-ribitylamino)uracil in the cytosol. riboflavin synthase (EC 2.5.1.9), no gene assigned.
- ATP + riboflavin => ADP + FMN in the cytosol. riboflavin kinase (EC 2.7.1.26), no gene assigned.
- 3 H2O + GTP => diphosphate + formate + 2,5-diamino-6-(5-phospho-D-ribosylamino)pyrimidin-4(3H)-one in the cytosol. GTP cyclohydrolase II (EC 3.5.4.25), no gene assigned.
- H2O + 2,5-diamino-6-(5-phospho-D-ribosylamino)pyrimidin-4(3H)-one <=> ammonia + 5-amino-6-(5-phospho-D-ribosylamino)uracil in the cytosol. 5-amino-6-(5-phosphoribosylamino)uracil:NADP+ 1'-oxidoreductase (EC 3.5.4.26), no gene assigned.
- H+ + NADPH + 5-amino-6-(5-phospho-D-ribosylamino)uracil => NADP+ + 5-amino-6-(5-phospho-D-ribitylamino)uracil in the cytosol. 5-amino-6-(5-phosphoribosylamino)uracil reductase (EC 1.1.1.193), no gene assigned.
- H2O + 5-amino-6-(5-phospho-D-ribitylamino)uracil => phosphate + 5-amino-6-(D-ribitylamino)uracil in the cytosol. 5-amino-6-(5-phosphoribitylamino)uracil phosphatase (EC 3.1.3.-), no gene assigned.